Pathway figure: Mechanisms of halofuginone action
Paper: Activation of the Amino Acid Response Pathway Blunts the Effects of Cardiac Stress. Pu Qin, et al. J Am Heart Assoc. 2017 May;6(5):e004453. PMC5524058, F8
Text mining of the figure suggests these Homo sapiens genes: MT-TA, EIF2A, ATF4

Caption: Mechanisms of halofuginone action. Under normal conditions, prolyl‐tRNA is aminoacylated with l‐proline by prolyl‐tRNA synthetase and made available for protein synthesis. Halofuginone inhibits the action of prolyl‐tRNA synthetase and in turn generates elevated levels of uncharged prolyl‐tRNA that can bind GCN2 (general control nonderepressible 2). Once bound by uncharged tRNA, GCN2 is activated by autophosphorylation and then phosphorylates eIF2α (eukaryotic translation initiation factor 2α), which leads to gene transcription and activation of the AAR (amino acid response) pathway.
